Reaction: 1-20:5(5Z,8Z,11Z,14Z,17Z)-2-lysophosphatidylcholine (MNXM1091654) + Triacylglycerol (16:0/16:0/16:0) (MNXM1094173) = Phosphatidylcholine(20:5(5Z,8Z,11Z,14Z,17Z)/16:0) (MNXM1093794) + 1,2-dihexadecanoyl-sn-glycerol (MNXM3132)
Not balanced or not checked.
Compounds:
- 1-20:5(5Z,8Z,11Z,14Z,17Z)-2-lysophosphatidylcholine (MNXM1091654; biggM:1agpc205)
- Triacylglycerol (16:0/16:0/16:0) (MNXM1094173; biggM:tag160160160)
- Phosphatidylcholine(20:5(5Z,8Z,11Z,14Z,17Z)/16:0) (MNXM1093794; biggM:pc205n3160)
- 1,2-dihexadecanoyl-sn-glycerol (MNXM3132; chebi:82929), C35H68O5, charge 0, SMILES CCCCCCCCCCCCCCCC(=O)OC[C@H](CO)OC(=O)CCCCCCCCCCCCCCC

The same reaction in each source database:
- BiGG: 1-20:5(5Z,8Z,11Z,14Z,17Z)-2-lysophosphatidylcholine + Triacylglycerol (16:0/16:0/16:0) = 1,2-Diacyl-sn-glycerol (dihexadecanoyl, n-C16:0) + Phosphatidylcholine(20:5(5Z,8Z,11Z,14Z,17Z)/16:0)

Names: Phospholipid: diacylglycerol acyltransferase (16:0/16:0/16:0)

Source identifiers: BiGG PLDAGAT_PALM_PALM_PALM_PC_6_c
MetaNetX MNXR162081
